Enzyme: geraniol 8-hydroxylase
EC 1.14.14.83
Class: Oxidoreductases > Acting on paired donors, with incorporation or reduction of molecular oxygen > With reduced flavin or flavoprotein as one donor, and incorporation of one atom of oxygen into the other donor
Systematic name: geraniol,[reduced NADPH---hemoprotein reductase]:oxygen oxidoreductase (8-hydroxylating)
Also called: CYP76B6 (gene name); G10H (gene name)

[Reaction]
* geraniol + [reduced NADPH---hemoprotein reductase] + O2 = (6E)-8-hydroxygeraniol + [oxidized NADPH---hemoprotein reductase] + H2O

[Reactions in KEGG]
* Geraniol + [Reduced NADPH---hemoprotein reductase] + Oxygen <=> (6E)-8-Hydroxygeraniol + [Oxidized NADPH---hemoprotein reductase] + H2O (R08785)

[Substrates]
* geraniol; [reduced NADPH---hemoprotein reductase]; O2

[Products]
* (6E)-8-hydroxygeraniol; [oxidized NADPH---hemoprotein reductase]; H2O

[Pathways]
* Monoterpenoid biosynthesis (map00902)
* Metabolic pathways (map01100)
* Biosynthesis of secondary metabolites (map01110)

[Comment]
* A cytochrome P-450 (heme thiolate) protein found in plants. Also hydroxylates nerol and citronellol, cf. EC 1.14.14.84, linalool 8-monooxygenase. The recommended numbering of geraniol gives 8-hydroxygeraniol as the product rather than 10-hydroxygeraniol as used by references 1-3. See prenol nomenclature {iupac/misc/prenol#p1::Pr-1}. The cloned enzyme also catalysed, but less efficiently, the 3'-hydroxylation of naringenin (cf. EC 1.14.14.82, flavonoid 3'-monooxygenase) [3].

[Orthologs]
* geraniol 8-hydroxylase (CYP76B6, G10H, K15099)

[History]
* EC 1.14.14.83 created 2012 as EC 1.14.13.152, transferred 2018 to EC 1.14.14.83

[References]
* Collu G et al. Geraniol 10-hydroxylase, a cytochrome P450 enzyme involved in terpenoid indole alkaloid biosynthesis. FEBS Lett 508:215-20 (2001) PMID:11718718
* Wang J et al. Cloning and functional analysis of geraniol 10-hydroxylase, a cytochrome P450 from Swertia mussotii Franch. Biosci Biotechnol Biochem 74:1583-90 (2010) PMID:20699579
* Sung PH et al. Functional expression of geraniol 10-hydroxylase reveals its dual function in the biosynthesis of terpenoid and phenylpropanoid. J Agric Food Chem 59:4637-43 (2011) PMID:21504162
